dTDP-D-glucose 4,6-dehydratase (gene TGDS, UniProt O95455, HMDBP00902, locus 13q32.1)

Organism: Homo sapiens
EC: 4.2.1.76
General function: Involved in catalytic activity
Domains: Epimerase (PF01370)

Reactions
reaction R06513 (experimental data)

Associated metabolites
dTDP-D-glucose; dTDP-4-oxo-6-deoxy-D-glucose; NAD; NADH; Water; dTDP

Gene Ontology
Biological process: nucleotide-sugar metabolic process
Function: binding; catalytic activity; cofactor binding; coenzyme binding
Molecular function: nucleotide binding; dTDP-glucose 4,6-dehydratase activity; coenzyme binding
Process: cellular metabolic process; metabolic process

References
PMID 15489334, PMID 15057823